Curated chemical-gene interactions, Comparative Toxicogenomics Database (part 46 of 110)
Organism: Homo sapiens

- [NOG protein co-treated with Panobinostat co-treated with the compound co-treated with 4-(5-benzo(1,3)dioxol-5-yl-4-pyridin-2-yl-1H-imidazol-2-yl)benzamide] results in increased expression of ITIH5 mRNA (PMID 27188386)
- [NOG protein co-treated with Phenylmercuric Acetate co-treated with the compound co-treated with 4-(5-benzo(1,3)dioxol-5-yl-4-pyridin-2-yl-1H-imidazol-2-yl)benzamide] results in increased expression of ITIH5 mRNA (PMID 27188386)
- [NOG protein co-treated with Valproic Acid co-treated with the compound co-treated with 4-(5-benzo(1,3)dioxol-5-yl-4-pyridin-2-yl-1H-imidazol-2-yl)benzamide] results in increased expression of ITIH5 mRNA (PMID 27188386)
- [NOG protein co-treated with entinostat co-treated with the compound co-treated with 4-(5-benzo(1,3)dioxol-5-yl-4-pyridin-2-yl-1H-imidazol-2-yl)benzamide] results in increased expression of ITM2A mRNA (PMID 27188386)
- [NOG protein co-treated with mercuric bromide co-treated with the compound co-treated with 4-(5-benzo(1,3)dioxol-5-yl-4-pyridin-2-yl-1H-imidazol-2-yl)benzamide] results in increased expression of ITM2A mRNA (PMID 27188386)
- [NOG protein co-treated with Panobinostat co-treated with the compound co-treated with 4-(5-benzo(1,3)dioxol-5-yl-4-pyridin-2-yl-1H-imidazol-2-yl)benzamide] results in increased expression of ITM2A mRNA (PMID 27188386)
- [NOG protein co-treated with Phenylmercuric Acetate co-treated with the compound co-treated with 4-(5-benzo(1,3)dioxol-5-yl-4-pyridin-2-yl-1H-imidazol-2-yl)benzamide] results in increased expression of ITM2A mRNA (PMID 27188386)
- [NOG protein co-treated with Valproic Acid co-treated with the compound co-treated with 4-(5-benzo(1,3)dioxol-5-yl-4-pyridin-2-yl-1H-imidazol-2-yl)benzamide] results in increased expression of ITM2A mRNA (PMID 27188386)
- [NOG protein co-treated with mercuric bromide co-treated with the compound co-treated with 4-(5-benzo(1,3)dioxol-5-yl-4-pyridin-2-yl-1H-imidazol-2-yl)benzamide] results in increased expression of ITM2B mRNA (PMID 27188386)
- [NOG protein co-treated with Phenylmercuric Acetate co-treated with the compound co-treated with 4-(5-benzo(1,3)dioxol-5-yl-4-pyridin-2-yl-1H-imidazol-2-yl)benzamide] results in increased expression of ITM2B mRNA (PMID 27188386)
- [NOG protein co-treated with Phenylmercuric Acetate co-treated with the compound co-treated with 4-(5-benzo(1,3)dioxol-5-yl-4-pyridin-2-yl-1H-imidazol-2-yl)benzamide] results in increased expression of ITM2C mRNA (PMID 27188386)
- [NOG protein co-treated with Phenylmercuric Acetate co-treated with the compound co-treated with 4-(5-benzo(1,3)dioxol-5-yl-4-pyridin-2-yl-1H-imidazol-2-yl)benzamide] results in increased expression of ITPKB mRNA (PMID 27188386)
- [NOG protein co-treated with trichostatin A co-treated with the compound co-treated with 4-(5-benzo(1,3)dioxol-5-yl-4-pyridin-2-yl-1H-imidazol-2-yl)benzamide] results in increased expression of ITPKB mRNA (PMID 27188386)
- [NOG protein co-treated with entinostat co-treated with the compound co-treated with 4-(5-benzo(1,3)dioxol-5-yl-4-pyridin-2-yl-1H-imidazol-2-yl)benzamide] results in increased expression of ITPR1 mRNA (PMID 27188386)
- [NOG protein co-treated with trichostatin A co-treated with the compound co-treated with 4-(5-benzo(1,3)dioxol-5-yl-4-pyridin-2-yl-1H-imidazol-2-yl)benzamide] results in increased expression of ITPR1 mRNA (PMID 27188386)
- [NOG protein co-treated with Valproic Acid co-treated with the compound co-treated with 4-(5-benzo(1,3)dioxol-5-yl-4-pyridin-2-yl-1H-imidazol-2-yl)benzamide] results in increased expression of ITPR1 mRNA (PMID 27188386)
- [NOG protein co-treated with mercuric bromide co-treated with the compound co-treated with 4-(5-benzo(1,3)dioxol-5-yl-4-pyridin-2-yl-1H-imidazol-2-yl)benzamide] results in increased expression of ITPR2 mRNA (PMID 27188386)
- [NOG protein co-treated with Panobinostat co-treated with the compound co-treated with 4-(5-benzo(1,3)dioxol-5-yl-4-pyridin-2-yl-1H-imidazol-2-yl)benzamide] results in increased expression of ITPR2 mRNA (PMID 27188386)
- [NOG protein co-treated with Phenylmercuric Acetate co-treated with the compound co-treated with 4-(5-benzo(1,3)dioxol-5-yl-4-pyridin-2-yl-1H-imidazol-2-yl)benzamide] results in increased expression of ITPR2 mRNA (PMID 27188386)
- [NOG protein co-treated with trichostatin A co-treated with the compound co-treated with 4-(5-benzo(1,3)dioxol-5-yl-4-pyridin-2-yl-1H-imidazol-2-yl)benzamide] results in increased expression of ITPR2 mRNA (PMID 27188386)
- [NOG protein co-treated with Valproic Acid co-treated with the compound co-treated with 4-(5-benzo(1,3)dioxol-5-yl-4-pyridin-2-yl-1H-imidazol-2-yl)benzamide] results in increased expression of ITPR2 mRNA (PMID 27188386)
- [NOG protein co-treated with Vorinostat co-treated with the compound co-treated with 4-(5-benzo(1,3)dioxol-5-yl-4-pyridin-2-yl-1H-imidazol-2-yl)benzamide] results in increased expression of ITPR2 mRNA (PMID 27188386)
- [NOG protein co-treated with entinostat co-treated with the compound co-treated with 4-(5-benzo(1,3)dioxol-5-yl-4-pyridin-2-yl-1H-imidazol-2-yl)benzamide] results in increased expression of ITPR3 mRNA (PMID 27188386)
- [NOG protein co-treated with Valproic Acid co-treated with the compound co-treated with 4-(5-benzo(1,3)dioxol-5-yl-4-pyridin-2-yl-1H-imidazol-2-yl)benzamide] results in increased expression of ITPR3 mRNA (PMID 27188386)
- [NOG protein co-treated with Phenylmercuric Acetate co-treated with the compound co-treated with 4-(5-benzo(1,3)dioxol-5-yl-4-pyridin-2-yl-1H-imidazol-2-yl)benzamide] results in increased expression of ITPRID2 mRNA (PMID 27188386)
- [NOG protein co-treated with trichostatin A co-treated with the compound co-treated with 4-(5-benzo(1,3)dioxol-5-yl-4-pyridin-2-yl-1H-imidazol-2-yl)benzamide] results in increased expression of ITPRID2 mRNA (PMID 27188386)
- [NOG protein co-treated with Valproic Acid co-treated with the compound co-treated with 4-(5-benzo(1,3)dioxol-5-yl-4-pyridin-2-yl-1H-imidazol-2-yl)benzamide] results in increased expression of ITPRID2 mRNA (PMID 27188386)
- [NOG protein co-treated with Valproic Acid co-treated with the compound co-treated with 4-(5-benzo(1,3)dioxol-5-yl-4-pyridin-2-yl-1H-imidazol-2-yl)benzamide] results in increased expression of ITPRIP mRNA (PMID 27188386)
- [NOG protein co-treated with Phenylmercuric Acetate co-treated with the compound co-treated with 4-(5-benzo(1,3)dioxol-5-yl-4-pyridin-2-yl-1H-imidazol-2-yl)benzamide] results in increased expression of ITPRIPL2 mRNA (PMID 27188386)
- [NOG protein co-treated with trichostatin A co-treated with the compound co-treated with 4-(5-benzo(1,3)dioxol-5-yl-4-pyridin-2-yl-1H-imidazol-2-yl)benzamide] results in increased expression of ITPRIPL2 mRNA (PMID 27188386)
- [NOG protein co-treated with trichostatin A co-treated with the compound co-treated with 4-(5-benzo(1,3)dioxol-5-yl-4-pyridin-2-yl-1H-imidazol-2-yl)benzamide] results in increased expression of IVNS1ABP mRNA (PMID 27188386)
- [NOG protein co-treated with p-Chloromercuribenzoic Acid co-treated with the compound co-treated with 4-(5-benzo(1,3)dioxol-5-yl-4-pyridin-2-yl-1H-imidazol-2-yl)benzamide] results in decreased expression of JADE1 mRNA (PMID 27188386)
- [NOG protein co-treated with Phenylmercuric Acetate co-treated with the compound co-treated with 4-(5-benzo(1,3)dioxol-5-yl-4-pyridin-2-yl-1H-imidazol-2-yl)benzamide] results in decreased expression of JADE1 mRNA (PMID 27188386)
- [NOG protein co-treated with trichostatin A co-treated with the compound co-treated with 4-(5-benzo(1,3)dioxol-5-yl-4-pyridin-2-yl-1H-imidazol-2-yl)benzamide] results in decreased expression of JADE1 mRNA (PMID 27188386)
- [NOG protein co-treated with Valproic Acid co-treated with the compound co-treated with 4-(5-benzo(1,3)dioxol-5-yl-4-pyridin-2-yl-1H-imidazol-2-yl)benzamide] results in decreased expression of JADE1 mRNA (PMID 27188386)
- [NOG protein co-treated with entinostat co-treated with the compound co-treated with 4-(5-benzo(1,3)dioxol-5-yl-4-pyridin-2-yl-1H-imidazol-2-yl)benzamide] results in increased expression of JADE2 mRNA (PMID 27188386)
- [NOG protein co-treated with Panobinostat co-treated with the compound co-treated with 4-(5-benzo(1,3)dioxol-5-yl-4-pyridin-2-yl-1H-imidazol-2-yl)benzamide] results in increased expression of JADE2 mRNA (PMID 27188386)
- [NOG protein co-treated with Phenylmercuric Acetate co-treated with the compound co-treated with 4-(5-benzo(1,3)dioxol-5-yl-4-pyridin-2-yl-1H-imidazol-2-yl)benzamide] results in increased expression of JADE2 mRNA (PMID 27188386)
- [NOG protein co-treated with trichostatin A co-treated with the compound co-treated with 4-(5-benzo(1,3)dioxol-5-yl-4-pyridin-2-yl-1H-imidazol-2-yl)benzamide] results in decreased expression of JAG1 mRNA (PMID 27188386)
- [NOG protein co-treated with Valproic Acid co-treated with the compound co-treated with 4-(5-benzo(1,3)dioxol-5-yl-4-pyridin-2-yl-1H-imidazol-2-yl)benzamide] results in decreased expression of JAG1 mRNA (PMID 27188386)
- [NOG protein co-treated with Phenylmercuric Acetate co-treated with the compound co-treated with 4-(5-benzo(1,3)dioxol-5-yl-4-pyridin-2-yl-1H-imidazol-2-yl)benzamide] results in increased expression of JAK1 mRNA (PMID 27188386)
- [NOG protein co-treated with Valproic Acid co-treated with the compound co-treated with 4-(5-benzo(1,3)dioxol-5-yl-4-pyridin-2-yl-1H-imidazol-2-yl)benzamide] results in increased expression of JAK1 mRNA (PMID 27188386)
- [NOG protein co-treated with Phenylmercuric Acetate co-treated with the compound co-treated with 4-(5-benzo(1,3)dioxol-5-yl-4-pyridin-2-yl-1H-imidazol-2-yl)benzamide] results in decreased expression of JAK3 mRNA (PMID 27188386)
- [NOG protein co-treated with Valproic Acid co-treated with the compound co-treated with 4-(5-benzo(1,3)dioxol-5-yl-4-pyridin-2-yl-1H-imidazol-2-yl)benzamide] results in decreased expression of JAK3 mRNA (PMID 27188386)
- [NOG protein co-treated with entinostat co-treated with the compound co-treated with 4-(5-benzo(1,3)dioxol-5-yl-4-pyridin-2-yl-1H-imidazol-2-yl)benzamide] results in decreased expression of JAKMIP2 mRNA (PMID 27188386)
- [NOG protein co-treated with Phenylmercuric Acetate co-treated with the compound co-treated with 4-(5-benzo(1,3)dioxol-5-yl-4-pyridin-2-yl-1H-imidazol-2-yl)benzamide] results in increased expression of JAKMIP2 mRNA (PMID 27188386)
- [NOG protein co-treated with entinostat co-treated with the compound co-treated with 4-(5-benzo(1,3)dioxol-5-yl-4-pyridin-2-yl-1H-imidazol-2-yl)benzamide] results in increased expression of JAKMIP2-AS1 mRNA (PMID 27188386)
- [NOG protein co-treated with Phenylmercuric Acetate co-treated with the compound co-treated with 4-(5-benzo(1,3)dioxol-5-yl-4-pyridin-2-yl-1H-imidazol-2-yl)benzamide] results in decreased expression of JAKMIP2-AS1 mRNA (PMID 27188386)
- [NOG protein co-treated with Valproic Acid co-treated with the compound co-treated with 4-(5-benzo(1,3)dioxol-5-yl-4-pyridin-2-yl-1H-imidazol-2-yl)benzamide] results in decreased expression of JAKMIP2-AS1 mRNA (PMID 27188386)
- [NOG protein co-treated with mercuric bromide co-treated with the compound co-treated with 4-(5-benzo(1,3)dioxol-5-yl-4-pyridin-2-yl-1H-imidazol-2-yl)benzamide] results in decreased expression of JAM2 mRNA (PMID 27188386)
- [NOG protein co-treated with Phenylmercuric Acetate co-treated with the compound co-treated with 4-(5-benzo(1,3)dioxol-5-yl-4-pyridin-2-yl-1H-imidazol-2-yl)benzamide] results in decreased expression of JAM2 mRNA (PMID 27188386)
- [NOG protein co-treated with entinostat co-treated with the compound co-treated with 4-(5-benzo(1,3)dioxol-5-yl-4-pyridin-2-yl-1H-imidazol-2-yl)benzamide] results in increased expression of JARID2 mRNA (PMID 27188386)
- [NOG protein co-treated with belinostat co-treated with the compound co-treated with 4-(5-benzo(1,3)dioxol-5-yl-4-pyridin-2-yl-1H-imidazol-2-yl)benzamide] results in increased expression of JAZF1 mRNA (PMID 27188386)
- [NOG protein co-treated with entinostat co-treated with the compound co-treated with 4-(5-benzo(1,3)dioxol-5-yl-4-pyridin-2-yl-1H-imidazol-2-yl)benzamide] results in increased expression of JAZF1 mRNA (PMID 27188386)
- [NOG protein co-treated with mercuric bromide co-treated with the compound co-treated with 4-(5-benzo(1,3)dioxol-5-yl-4-pyridin-2-yl-1H-imidazol-2-yl)benzamide] results in decreased expression of JAZF1 mRNA (PMID 27188386)
- [NOG protein co-treated with Panobinostat co-treated with the compound co-treated with 4-(5-benzo(1,3)dioxol-5-yl-4-pyridin-2-yl-1H-imidazol-2-yl)benzamide] results in increased expression of JAZF1 mRNA (PMID 27188386)
- [NOG protein co-treated with p-Chloromercuribenzoic Acid co-treated with the compound co-treated with 4-(5-benzo(1,3)dioxol-5-yl-4-pyridin-2-yl-1H-imidazol-2-yl)benzamide] results in decreased expression of JAZF1 mRNA (PMID 27188386)
- [NOG protein co-treated with Valproic Acid co-treated with the compound co-treated with 4-(5-benzo(1,3)dioxol-5-yl-4-pyridin-2-yl-1H-imidazol-2-yl)benzamide] results in increased expression of JAZF1 mRNA (PMID 27188386)
- [NOG protein co-treated with Vorinostat co-treated with the compound co-treated with 4-(5-benzo(1,3)dioxol-5-yl-4-pyridin-2-yl-1H-imidazol-2-yl)benzamide] results in increased expression of JAZF1 mRNA (PMID 27188386)
- [NOG protein co-treated with entinostat co-treated with the compound co-treated with 4-(5-benzo(1,3)dioxol-5-yl-4-pyridin-2-yl-1H-imidazol-2-yl)benzamide] results in increased expression of JCAD mRNA (PMID 27188386)
- [NOG protein co-treated with Panobinostat co-treated with the compound co-treated with 4-(5-benzo(1,3)dioxol-5-yl-4-pyridin-2-yl-1H-imidazol-2-yl)benzamide] results in increased expression of JCAD mRNA (PMID 27188386)
- [NOG protein co-treated with trichostatin A co-treated with the compound co-treated with 4-(5-benzo(1,3)dioxol-5-yl-4-pyridin-2-yl-1H-imidazol-2-yl)benzamide] results in increased expression of JCAD mRNA (PMID 27188386)
- [NOG protein co-treated with Valproic Acid co-treated with the compound co-treated with 4-(5-benzo(1,3)dioxol-5-yl-4-pyridin-2-yl-1H-imidazol-2-yl)benzamide] results in increased expression of JCAD mRNA (PMID 27188386)
- [NOG protein co-treated with Vorinostat co-treated with the compound co-treated with 4-(5-benzo(1,3)dioxol-5-yl-4-pyridin-2-yl-1H-imidazol-2-yl)benzamide] results in increased expression of JCAD mRNA (PMID 27188386)
- [NOG protein co-treated with entinostat co-treated with the compound co-treated with 4-(5-benzo(1,3)dioxol-5-yl-4-pyridin-2-yl-1H-imidazol-2-yl)benzamide] results in increased expression of JDP2 mRNA (PMID 27188386)
- [NOG protein co-treated with Panobinostat co-treated with the compound co-treated with 4-(5-benzo(1,3)dioxol-5-yl-4-pyridin-2-yl-1H-imidazol-2-yl)benzamide] results in increased expression of JDP2 mRNA (PMID 27188386)
- [NOG protein co-treated with p-Chloromercuribenzoic Acid co-treated with the compound co-treated with 4-(5-benzo(1,3)dioxol-5-yl-4-pyridin-2-yl-1H-imidazol-2-yl)benzamide] results in increased expression of JDP2 mRNA (PMID 27188386)
- [NOG protein co-treated with Valproic Acid co-treated with the compound co-treated with 4-(5-benzo(1,3)dioxol-5-yl-4-pyridin-2-yl-1H-imidazol-2-yl)benzamide] results in increased expression of JDP2 mRNA (PMID 27188386)
- [NOG protein co-treated with trichostatin A co-treated with the compound co-treated with 4-(5-benzo(1,3)dioxol-5-yl-4-pyridin-2-yl-1H-imidazol-2-yl)benzamide] results in decreased expression of JKAMP mRNA (PMID 27188386)
- [NOG protein co-treated with Phenylmercuric Acetate co-treated with the compound co-treated with 4-(5-benzo(1,3)dioxol-5-yl-4-pyridin-2-yl-1H-imidazol-2-yl)benzamide] results in increased expression of JMJD1C mRNA (PMID 27188386)
- [NOG protein co-treated with Phenylmercuric Acetate co-treated with the compound co-treated with 4-(5-benzo(1,3)dioxol-5-yl-4-pyridin-2-yl-1H-imidazol-2-yl)benzamide] results in increased expression of JMJD1C-AS1 mRNA (PMID 27188386)
- [NOG protein co-treated with Valproic Acid co-treated with the compound co-treated with 4-(5-benzo(1,3)dioxol-5-yl-4-pyridin-2-yl-1H-imidazol-2-yl)benzamide] results in increased expression of JPH1 mRNA (PMID 27188386)
- [NOG protein co-treated with Vorinostat co-treated with the compound co-treated with 4-(5-benzo(1,3)dioxol-5-yl-4-pyridin-2-yl-1H-imidazol-2-yl)benzamide] results in increased expression of JPH1 mRNA (PMID 27188386)
- [NOG protein co-treated with Phenylmercuric Acetate co-treated with the compound co-treated with 4-(5-benzo(1,3)dioxol-5-yl-4-pyridin-2-yl-1H-imidazol-2-yl)benzamide] results in increased expression of JPH2 mRNA (PMID 27188386)
- [NOG protein co-treated with Valproic Acid co-treated with the compound co-treated with 4-(5-benzo(1,3)dioxol-5-yl-4-pyridin-2-yl-1H-imidazol-2-yl)benzamide] results in increased expression of JPH2 mRNA (PMID 27188386)
- [NOG protein co-treated with Phenylmercuric Acetate co-treated with the compound co-treated with 4-(5-benzo(1,3)dioxol-5-yl-4-pyridin-2-yl-1H-imidazol-2-yl)benzamide] results in decreased expression of JPH3 mRNA (PMID 27188386)
- [NOG protein co-treated with mercuric bromide co-treated with the compound co-treated with 4-(5-benzo(1,3)dioxol-5-yl-4-pyridin-2-yl-1H-imidazol-2-yl)benzamide] results in decreased expression of JPH4 mRNA (PMID 27188386)
- [NOG protein co-treated with p-Chloromercuribenzoic Acid co-treated with the compound co-treated with 4-(5-benzo(1,3)dioxol-5-yl-4-pyridin-2-yl-1H-imidazol-2-yl)benzamide] results in decreased expression of JPH4 mRNA (PMID 27188386)
- [NOG protein co-treated with Phenylmercuric Acetate co-treated with the compound co-treated with 4-(5-benzo(1,3)dioxol-5-yl-4-pyridin-2-yl-1H-imidazol-2-yl)benzamide] results in decreased expression of JPH4 mRNA (PMID 27188386)
- [NOG protein co-treated with Valproic Acid co-treated with the compound co-treated with 4-(5-benzo(1,3)dioxol-5-yl-4-pyridin-2-yl-1H-imidazol-2-yl)benzamide] results in increased expression of JPH4 mRNA (PMID 27188386)
- [NOG protein co-treated with Valproic Acid co-treated with the compound co-treated with 4-(5-benzo(1,3)dioxol-5-yl-4-pyridin-2-yl-1H-imidazol-2-yl)benzamide] results in increased expression of JPT1 mRNA (PMID 27188386)
- [NOG protein co-treated with trichostatin A co-treated with the compound co-treated with 4-(5-benzo(1,3)dioxol-5-yl-4-pyridin-2-yl-1H-imidazol-2-yl)benzamide] results in decreased expression of JPT2 mRNA (PMID 27188386)
- [NOG protein co-treated with Valproic Acid co-treated with the compound co-treated with 4-(5-benzo(1,3)dioxol-5-yl-4-pyridin-2-yl-1H-imidazol-2-yl)benzamide] results in decreased expression of JPT2 mRNA (PMID 27188386)
- [NOG protein co-treated with mercuric bromide co-treated with the compound co-treated with 4-(5-benzo(1,3)dioxol-5-yl-4-pyridin-2-yl-1H-imidazol-2-yl)benzamide] results in increased expression of JUN mRNA (PMID 27188386)
- [NOG protein co-treated with p-Chloromercuribenzoic Acid co-treated with the compound co-treated with 4-(5-benzo(1,3)dioxol-5-yl-4-pyridin-2-yl-1H-imidazol-2-yl)benzamide] results in increased expression of JUN mRNA (PMID 27188386)
- [NOG protein co-treated with Phenylmercuric Acetate co-treated with the compound co-treated with 4-(5-benzo(1,3)dioxol-5-yl-4-pyridin-2-yl-1H-imidazol-2-yl)benzamide] results in increased expression of JUN mRNA (PMID 27188386)
- [NOG protein co-treated with Valproic Acid co-treated with the compound co-treated with 4-(5-benzo(1,3)dioxol-5-yl-4-pyridin-2-yl-1H-imidazol-2-yl)benzamide] results in increased expression of JUN mRNA (PMID 27188386)
- [NOG protein co-treated with p-Chloromercuribenzoic Acid co-treated with the compound co-treated with 4-(5-benzo(1,3)dioxol-5-yl-4-pyridin-2-yl-1H-imidazol-2-yl)benzamide] results in increased expression of JUNB mRNA (PMID 27188386)
- [NOG protein co-treated with entinostat co-treated with the compound co-treated with 4-(5-benzo(1,3)dioxol-5-yl-4-pyridin-2-yl-1H-imidazol-2-yl)benzamide] results in increased expression of KANK3 mRNA (PMID 27188386)
- [NOG protein co-treated with Panobinostat co-treated with the compound co-treated with 4-(5-benzo(1,3)dioxol-5-yl-4-pyridin-2-yl-1H-imidazol-2-yl)benzamide] results in increased expression of KANK4 mRNA (PMID 27188386)
- [NOG protein co-treated with Phenylmercuric Acetate co-treated with the compound co-treated with 4-(5-benzo(1,3)dioxol-5-yl-4-pyridin-2-yl-1H-imidazol-2-yl)benzamide] results in increased expression of KANK4 mRNA (PMID 27188386)
- [NOG protein co-treated with trichostatin A co-treated with the compound co-treated with 4-(5-benzo(1,3)dioxol-5-yl-4-pyridin-2-yl-1H-imidazol-2-yl)benzamide] results in increased expression of KANK4 mRNA (PMID 27188386)
- [NOG protein co-treated with Valproic Acid co-treated with the compound co-treated with 4-(5-benzo(1,3)dioxol-5-yl-4-pyridin-2-yl-1H-imidazol-2-yl)benzamide] results in increased expression of KANK4 mRNA (PMID 27188386)
- [NOG protein co-treated with Vorinostat co-treated with the compound co-treated with 4-(5-benzo(1,3)dioxol-5-yl-4-pyridin-2-yl-1H-imidazol-2-yl)benzamide] results in increased expression of KANK4 mRNA (PMID 27188386)
- [NOG protein co-treated with entinostat co-treated with the compound co-treated with 4-(5-benzo(1,3)dioxol-5-yl-4-pyridin-2-yl-1H-imidazol-2-yl)benzamide] results in decreased expression of KANSL1-AS1 mRNA (PMID 27188386)
- [NOG protein co-treated with Valproic Acid co-treated with the compound co-treated with 4-(5-benzo(1,3)dioxol-5-yl-4-pyridin-2-yl-1H-imidazol-2-yl)benzamide] results in decreased expression of KANSL1-AS1 mRNA (PMID 27188386)
- [NOG protein co-treated with p-Chloromercuribenzoic Acid co-treated with the compound co-treated with 4-(5-benzo(1,3)dioxol-5-yl-4-pyridin-2-yl-1H-imidazol-2-yl)benzamide] results in decreased expression of KAT14 mRNA (PMID 27188386)
- [NOG protein co-treated with Valproic Acid co-treated with the compound co-treated with 4-(5-benzo(1,3)dioxol-5-yl-4-pyridin-2-yl-1H-imidazol-2-yl)benzamide] results in decreased expression of KAT14 mRNA (PMID 27188386)
- [NOG protein co-treated with entinostat co-treated with the compound co-treated with 4-(5-benzo(1,3)dioxol-5-yl-4-pyridin-2-yl-1H-imidazol-2-yl)benzamide] results in decreased expression of KAT2B mRNA (PMID 27188386)
- [NOG protein co-treated with Panobinostat co-treated with the compound co-treated with 4-(5-benzo(1,3)dioxol-5-yl-4-pyridin-2-yl-1H-imidazol-2-yl)benzamide] results in decreased expression of KAT2B mRNA (PMID 27188386)
- [NOG protein co-treated with Phenylmercuric Acetate co-treated with the compound co-treated with 4-(5-benzo(1,3)dioxol-5-yl-4-pyridin-2-yl-1H-imidazol-2-yl)benzamide] results in decreased expression of KAT2B mRNA (PMID 27188386)
- [NOG protein co-treated with trichostatin A co-treated with the compound co-treated with 4-(5-benzo(1,3)dioxol-5-yl-4-pyridin-2-yl-1H-imidazol-2-yl)benzamide] results in decreased expression of KAT2B mRNA (PMID 27188386)
- [NOG protein co-treated with Valproic Acid co-treated with the compound co-treated with 4-(5-benzo(1,3)dioxol-5-yl-4-pyridin-2-yl-1H-imidazol-2-yl)benzamide] results in decreased expression of KAT2B mRNA (PMID 27188386)
- [NOG protein co-treated with mercuric bromide co-treated with the compound co-treated with 4-(5-benzo(1,3)dioxol-5-yl-4-pyridin-2-yl-1H-imidazol-2-yl)benzamide] results in decreased expression of KAT6A mRNA (PMID 27188386)
- [NOG protein co-treated with Panobinostat co-treated with the compound co-treated with 4-(5-benzo(1,3)dioxol-5-yl-4-pyridin-2-yl-1H-imidazol-2-yl)benzamide] results in decreased expression of KAT6A mRNA (PMID 27188386)
- [NOG protein co-treated with p-Chloromercuribenzoic Acid co-treated with the compound co-treated with 4-(5-benzo(1,3)dioxol-5-yl-4-pyridin-2-yl-1H-imidazol-2-yl)benzamide] results in decreased expression of KAT6A mRNA (PMID 27188386)
- [NOG protein co-treated with Phenylmercuric Acetate co-treated with the compound co-treated with 4-(5-benzo(1,3)dioxol-5-yl-4-pyridin-2-yl-1H-imidazol-2-yl)benzamide] results in decreased expression of KAT6A mRNA (PMID 27188386)
- [NOG protein co-treated with trichostatin A co-treated with the compound co-treated with 4-(5-benzo(1,3)dioxol-5-yl-4-pyridin-2-yl-1H-imidazol-2-yl)benzamide] results in decreased expression of KAT6B mRNA (PMID 27188386)
- [NOG protein co-treated with Valproic Acid co-treated with the compound co-treated with 4-(5-benzo(1,3)dioxol-5-yl-4-pyridin-2-yl-1H-imidazol-2-yl)benzamide] results in decreased expression of KAT6B mRNA (PMID 27188386)
- [NOG protein co-treated with entinostat co-treated with the compound co-treated with 4-(5-benzo(1,3)dioxol-5-yl-4-pyridin-2-yl-1H-imidazol-2-yl)benzamide] results in decreased expression of KAT7 mRNA (PMID 27188386)
- [NOG protein co-treated with Panobinostat co-treated with the compound co-treated with 4-(5-benzo(1,3)dioxol-5-yl-4-pyridin-2-yl-1H-imidazol-2-yl)benzamide] results in decreased expression of KAT7 mRNA (PMID 27188386)
- [NOG protein co-treated with Phenylmercuric Acetate co-treated with the compound co-treated with 4-(5-benzo(1,3)dioxol-5-yl-4-pyridin-2-yl-1H-imidazol-2-yl)benzamide] results in decreased expression of KAT7 mRNA (PMID 27188386)
- [NOG protein co-treated with trichostatin A co-treated with the compound co-treated with 4-(5-benzo(1,3)dioxol-5-yl-4-pyridin-2-yl-1H-imidazol-2-yl)benzamide] results in decreased expression of KAT7 mRNA (PMID 27188386)
- [NOG protein co-treated with Valproic Acid co-treated with the compound co-treated with 4-(5-benzo(1,3)dioxol-5-yl-4-pyridin-2-yl-1H-imidazol-2-yl)benzamide] results in decreased expression of KAT7 mRNA (PMID 27188386)
- [NOG protein co-treated with Phenylmercuric Acetate co-treated with the compound co-treated with 4-(5-benzo(1,3)dioxol-5-yl-4-pyridin-2-yl-1H-imidazol-2-yl)benzamide] results in decreased expression of KATNAL2 mRNA (PMID 27188386)
- [NOG protein co-treated with mercuric bromide co-treated with the compound co-treated with 4-(5-benzo(1,3)dioxol-5-yl-4-pyridin-2-yl-1H-imidazol-2-yl)benzamide] results in increased expression of KATNBL1 mRNA (PMID 27188386)
- [NOG protein co-treated with p-Chloromercuribenzoic Acid co-treated with the compound co-treated with 4-(5-benzo(1,3)dioxol-5-yl-4-pyridin-2-yl-1H-imidazol-2-yl)benzamide] results in increased expression of KATNBL1 mRNA (PMID 27188386)
- [NOG protein co-treated with Phenylmercuric Acetate co-treated with the compound co-treated with 4-(5-benzo(1,3)dioxol-5-yl-4-pyridin-2-yl-1H-imidazol-2-yl)benzamide] results in increased expression of KATNBL1 mRNA (PMID 27188386)
- [NOG protein co-treated with Panobinostat co-treated with the compound co-treated with 4-(5-benzo(1,3)dioxol-5-yl-4-pyridin-2-yl-1H-imidazol-2-yl)benzamide] results in decreased expression of KBTBD11 mRNA (PMID 27188386)
- [NOG protein co-treated with Phenylmercuric Acetate co-treated with the compound co-treated with 4-(5-benzo(1,3)dioxol-5-yl-4-pyridin-2-yl-1H-imidazol-2-yl)benzamide] results in decreased expression of KBTBD11 mRNA (PMID 27188386)
- [NOG protein co-treated with trichostatin A co-treated with the compound co-treated with 4-(5-benzo(1,3)dioxol-5-yl-4-pyridin-2-yl-1H-imidazol-2-yl)benzamide] results in decreased expression of KBTBD11 mRNA (PMID 27188386)
- [NOG protein co-treated with Valproic Acid co-treated with the compound co-treated with 4-(5-benzo(1,3)dioxol-5-yl-4-pyridin-2-yl-1H-imidazol-2-yl)benzamide] results in decreased expression of KBTBD11 mRNA (PMID 27188386)
- [NOG protein co-treated with trichostatin A co-treated with the compound co-treated with 4-(5-benzo(1,3)dioxol-5-yl-4-pyridin-2-yl-1H-imidazol-2-yl)benzamide] results in decreased expression of KBTBD2 mRNA (PMID 27188386)
- [NOG protein co-treated with Valproic Acid co-treated with the compound co-treated with 4-(5-benzo(1,3)dioxol-5-yl-4-pyridin-2-yl-1H-imidazol-2-yl)benzamide] results in decreased expression of KBTBD2 mRNA (PMID 27188386)
- [NOG protein co-treated with Valproic Acid co-treated with the compound co-treated with 4-(5-benzo(1,3)dioxol-5-yl-4-pyridin-2-yl-1H-imidazol-2-yl)benzamide] results in decreased expression of KBTBD4 mRNA (PMID 27188386)
- [NOG protein co-treated with entinostat co-treated with the compound co-treated with 4-(5-benzo(1,3)dioxol-5-yl-4-pyridin-2-yl-1H-imidazol-2-yl)benzamide] results in increased expression of KBTBD8 mRNA (PMID 27188386)
- [NOG protein co-treated with Valproic Acid co-treated with the compound co-treated with 4-(5-benzo(1,3)dioxol-5-yl-4-pyridin-2-yl-1H-imidazol-2-yl)benzamide] results in increased expression of KBTBD8 mRNA (PMID 27188386)
- [NOG protein co-treated with Mercuric Chloride co-treated with the compound co-treated with 4-(5-benzo(1,3)dioxol-5-yl-4-pyridin-2-yl-1H-imidazol-2-yl)benzamide] results in decreased expression of KCMF1 mRNA (PMID 27188386)
- [NOG protein co-treated with trichostatin A co-treated with the compound co-treated with 4-(5-benzo(1,3)dioxol-5-yl-4-pyridin-2-yl-1H-imidazol-2-yl)benzamide] results in decreased expression of KCMF1 mRNA (PMID 27188386)
- [NOG protein co-treated with entinostat co-treated with the compound co-treated with 4-(5-benzo(1,3)dioxol-5-yl-4-pyridin-2-yl-1H-imidazol-2-yl)benzamide] results in decreased expression of KCNA1 mRNA (PMID 27188386)
- [NOG protein co-treated with Valproic Acid co-treated with the compound co-treated with 4-(5-benzo(1,3)dioxol-5-yl-4-pyridin-2-yl-1H-imidazol-2-yl)benzamide] results in decreased expression of KCNA1 mRNA (PMID 27188386)
- [NOG protein co-treated with trichostatin A co-treated with the compound co-treated with 4-(5-benzo(1,3)dioxol-5-yl-4-pyridin-2-yl-1H-imidazol-2-yl)benzamide] results in increased expression of KCNA2 mRNA (PMID 27188386)
- [NOG protein co-treated with Valproic Acid co-treated with the compound co-treated with 4-(5-benzo(1,3)dioxol-5-yl-4-pyridin-2-yl-1H-imidazol-2-yl)benzamide] results in increased expression of KCNA2 mRNA (PMID 27188386)

Compound: dorsomorphin (MeSH C516138)
